Organism: Homo sapiens

Regulation collected from pathway and interaction resources:
1. AR (Androgen receptor) regulates transcription of [this gene product] [HTRIdb; PMID 20610535]

Intercellular roles and location: intracellular

Target: FAM110B
Identifier: Q8TC76
Protein name: Protein FAM110B